RSPH9 (Homo sapiens): relations recorded in Comparative Toxicogenomics Database
This database curates links between chemicals and genes. Its gene-to-gene pairs are inferred by rule, often only because both genes are linked to the same chemical, so the cited papers may not show a direct effect.

RSPH9 has its expression controlled by NOG [PMID 27188386].
RSPH9 is affected by Arsenic [PMID 25304211]; aristolochic acid A [PMID 33212167]; benzo[a]pyrene [PMID 27901495]; bis(2-ethylhexyl) phthalate [PMID 31163220]; cisplatin [PMID 27392435]; dorsomorphin [PMID 27188386]; entinostat [PMID 27188386]; lead(0) [PMID 28903495]; mercury dibromide [PMID 26272509, 27188386]; methylmercury chloride [PMID 28001369]; phenylmercury acetate [PMID 26272509, 27188386]; silicon dioxide [PMID 25895662]; sodium arsenite [PMID 34032870, 37682722]; thimerosal [PMID 27188386]; valproic acid [PMID 25979313, 29154799]; vorinostat [PMID 27188386].